probable NAD(P)H dehydrogenase (PA1224)

Organism: Pseudomonas aeruginosa PAO1
Location: Cytoplasmic

Reactions
NADH-P-OR-NOP + Hydrogen ion + Quinones => Reduced-Quinones + NAD-P-OR-NOP
PLASTOQUINONE + NADH-P-OR-NOP + Hydrogen ion => Plastoquinols + NAD-P-OR-NOP